ACC1 (SGD:S000005299)
Organism: Saccharomyces cerevisiae S288C
Type: Gene Ontology causal activity model

Annotated activities:
- ACC1 has acetyl-CoA carboxylase activity [mutant phenotype: PMID 8098706]
- ACC1 has biotin carboxylase activity [mutant phenotype: PMID 6108218]
- ACC1 acts in protein import into nucleus [mutant phenotype: PMID 12730220]
- ACC1 acts in long-chain fatty acid biosynthetic process [mutant phenotype: PMID 6103540]
Other statements:
- ACC1 (located in cytosol) [high throughput direct assay: PMID 26928762]
- ACC1 (located in endoplasmic reticulum membrane) [direct assay: PMID 9438137]
- ACC1 (located in mitochondrion) [high throughput direct assay: PMID 14576278]